ErbBs/EGFR(s) signaling pathways
EGFR(s) in Aging and Carcinogenesis of the Gastrointestinal Tract. Jyoti Nautiyal, et al. Curr Protein Pept Sci. ;11(6):436-450. PMC3913057, F3

Schematic representation of ErbBs/EGFR(s) signaling pathways. Ligand binding to ectodomain of EGFR(s) leads to dimerization of the receptor and subsequent activation of tyrosine kinase domain. Complexity of ErbB signaling is regulated by ligand specific binding, leading to different combinations of homo/ -hetero dimerization of the receptors. Depending on the type of homo/-hetero dimer formed, a distinct intracellular pathway is activated. These pathways are involved in several processes of cellular homeostasis. PI3K: Phospholinositide-3-Kinase; Akt: phospho kinase B (PKB); JAK: Janus Kinase; STAT: Signal Transducer and Activator of Transcription; ERK: Extracellular Signal Regulated Protein Kinase; MAPK: Mitogen Activated Protein Kinase.

Text mining of the figure suggests these Homo sapiens genes: GRB2, JAK1, RAF1, SP1, ELK1, FOS, JUN, MYC
